Complex: ITGA5-ITGB1-TACSTD2 complex
Species: Homo sapiens
Database: CORUM
Description: TACSTD2 and the beta1-integrin associate through their extracellular domains, causing relocalization of beta1-integrin and the beta1-associated molecule talin from focal adhesions to the leading edges.
Synonyms: Integrin-beta1-TORP2 complex
Functions: plasma membrane; regulation of cell-cell adhesion
Disease: TACSTD2 (TROP2) promotes metastatic dissemination of prostate cancer cells and is abundantly expressed in metastasis from human prostate cancer.
Cell line: LNCaP cells
Purification: coimmunoprecipitation; fluorescence microscopy
Reference: PMID 23536555

Subunits (3):
- TACSTD2 (tumor associated calcium signal transducer 2): Tumor-associated calcium signal transducer 2
- ITGB1 (integrin subunit beta 1): Integrin beta-1
- ITGA5 (integrin subunit alpha 5): Integrin alpha-5
